CD47 (Homo sapiens): relations recorded in Comparative Toxicogenomics Database
Pathway Commons computed the links between genes from records about chemicals. Many just mean that two genes share a chemical or a treatment in the cited papers.

CD47 has its expression controlled by NOG [PMID 27188386]; THBS1 [PMID 30419666].
CD47 is affected by 2,3,7,8-tetrachlorodibenzodioxine [PMID 11007951, 16054898, 19933214, 20106945, 21632981, 34747641]; 4,4'-sulfonyldiphenol [PMID 31945527]; 4-hydroxynon-2-enal [PMID 12419474]; Bisphenol B [PMID 34186270]; CGP 52608 [PMID 28238834]; Copper [PMID 20971185, 24690739]; Resveratrol [PMID 23557933]; acrolein [PMID 32699268]; acrylamide [PMID 32763439]; all-trans-retinoic acid [PMID 33167477]; alpha-pinene [PMID 32699268]; beauvericin [PMID 32407736]; benzo[a]pyrene [PMID 26238291, 27901495]; bis(2-ethylhexyl) phthalate [PMID 31163220]; bisphenol A [PMID 34186270]; bisphenol F [PMID 34186270]; butanal [PMID 26079696]; cadmium atom [PMID 23369406]; cannabidiol [PMID 27932991]; cisplatin [PMID 27594783]; cobalt dichloride [PMID 19376846]; copper(II) sulfate [PMID 19549813]; cycloheximide [PMID 11007951]; cyclosporin A [PMID 19770486, 25562108]; disodium selenite [PMID 18175754].
CD47 is affected by disulfiram [PMID 24690739]; dorsomorphin [PMID 27188386]; doxorubicin [PMID 29803840]; enniatin [PMID 32407736]; fonofos [PMID 22847954]; formaldehyde [PMID 23649840]; irinotecan [PMID 18927307]; ivermectin [PMID 32959892]; ketoconazole [PMID 36621641]; methotrexate [PMID 17400583]; methyl methanesulfonate [PMID 23649840]; methylmercury chloride [PMID 28001369]; methylparaben [PMID 31745603]; nickel atom [PMID 24768652, 25583101]; ozone [PMID 32699268, 35430440]; paraquat [PMID 29287252, 30419666]; parathion [PMID 22847954]; propanal [PMID 26079696]; senecionine [PMID 35357534]; sunitinib [PMID 31533062]; temozolomide [PMID 31758290]; terbufos [PMID 22847954]; tert-butyl hydroperoxide [PMID 12419474]; torcetrapib [PMID 23228038]; trichostatin A [PMID 24935251].
CD47 is affected by valproic acid [PMID 19101580, 23179753, 24383497, 24935251, 25192806, 25979313 and 3 more]; volatile organic compound [PMID 32699268].
CD47 is in a complex with RORA.